MICU3
Organism: Homo sapiens

Complexes listed under this subunit:
- MICU3 x2 [PDB; PDB:6agi, PDB:6agj]